# MYB15 regulon

Organism: Arabidopsis thaliana
Source: ATRM (Arabidopsis Transcriptional Regulatory Map)

Repressed targets (3):
- CBF2 (AT4G25470), C-repeat/DRE binding factor 2: PMID 19270185, 19270186
- CBF3 (AT4G25480), dehydration response element B1A: PMID 17416732, 19270185, 19270186, 19704769, 17015446
- CBF1 (AT4G25490), C-repeat/DRE binding factor 1: PMID 19270185, 19270186

Regulator gene: AT3G23250, myb domain protein 15
